Organism: Homo sapiens

Complexes listed under this subunit:
- [this subunit] x4 [PDB; PDB:6hyt, PDB:6hys, PDB:6hyu]

Subunit: DHX8